Reactions and enzymes of one metabolic pathway
- 2,4-dinitroanisole O-demethylase (EC 3.3.2.14): 2,4-dinitroanisole + H2O = methanol + 2,4-dinitrophenol
   note: natural substrates
   ids: MetaCyc RXN-16303; BRENDA BR51308
Gene names in square brackets are Swiss-Prot proteins with that EC number.

Pathway: 2,4-dinitroanisole degradation (MetaCyc pathway; reactions matched in BKMS-react)